DNA-Ligase-L-lysine-guanylate (cpd36874) in ModelSEED biochemistry

formula C16H24N7O8PR2, charge 0; SMILES *[NH2+][C@@H](CCCCNP(=O)([O-])OC[C@H]1O[C@@H](n2cnc3c(=O)[nH]c(N)nc32)[C@H](O)[C@@H]1O)C(*)=O

Synonyms: N(epsilon)-GMP-L-lysine residue; a [DNA ligase]-L-lysine-guanylate

MetaCyc DNA-Ligase-L-lysine-guanylate; ChEBI 138294

Formed in:
- GTP + BCCP-monomers <=> PPi + H+ + DNA-Ligase-L-lysine-guanylate (rxn45236)
Consumed in:
- 2 H+ + 5-Phospho-terminated-DNAs + DNA-Ligase-L-lysine-guanylate <=> BCCP-monomers + G-5-prime-PP-5-prime-DNA (rxn43393)